RHEA:38787: 1-(9Z-octadecenoyl)-2-hexadecanoyl-sn-glycero-3-phosphocholine + H2O = 2-hexadecanoyl-sn-glycero-3-phosphocholine + (9Z)-octadecenoate + H(+)

Participants:
- 1-(9Z-octadecenoyl)-2-hexadecanoyl-sn-glycero-3-phosphocholine [1-oleoyl-2-palmitoyl-sn-glycero-3-phosphocholine]: CHEBI:74667; formula C42H82NO8P, charge 0; SMILES CCCCCCCC/C=C\CCCCCCCC(=O)OC[C@H](COP(=O)([O-])OCC[N+](C)(C)C)OC(=O)CCCCCCCCCCCCCCC
- H2O [water]: CHEBI:15377; formula H2O, charge 0; SMILES O
- 2-hexadecanoyl-sn-glycero-3-phosphocholine [2-palmitoyl-sn-glycero-3-phosphocholine]: CHEBI:76078; formula C24H50NO7P, charge 0; SMILES CCCCCCCCCCCCCCCC(=O)O[C@H](CO)COP(=O)([O-])OCC[N+](C)(C)C
- (9Z)-octadecenoate [oleate]: CHEBI:30823; formula C18H33O2, charge -1; SMILES CCCCCCCC/C=C\CCCCCCCC(=O)[O-]
- H(+) [hydron]: CHEBI:15378; formula H, charge 1; SMILES [H+]
Reaction SMILES (left to right): CCCCCCCC/C=C\CCCCCCCC(=O)OC[C@H](COP(=O)([O-])OCC[N+](C)(C)C)OC(=O)CCCCCCCCCCCCCCC.[H]O[H]>>CCCCCCCCCCCCCCCC(=O)O[C@H](CO)COP(=O)([O-])OCC[N+](C)(C)C.CCCCCCCC/C=C\CCCCCCCC(=O)[O-].[H+]
Status: approved, chemically balanced.
Gene Ontology function: GO:0008970 glycerophospholipid phospholipase A1 activity
Specific form of: a 1,2-diacyl-sn-glycero-3-phosphocholine + H2O = a 2-acyl-sn-glycero-3-phosphocholine + a fatty acid + H(+) (RHEA:18689)

Enzymes curated in Swiss-Prot (5 proteins, 2 organisms):
- Arabidopsis thaliana (Mouse-ear cress): PLIP2, Phospholipase A1 PLIP2, chloroplastic (F4HXL0; physiological direction left-to-right; experimental; PMID:29666162); PLIP3, Phospholipase A1 PLIP3, chloroplastic (Q940L4; physiological direction left-to-right; experimental; PMID:29666162)
- Vespa velutina (Asian yellow-legged hornet): Phospholipase A1 verutoxin-1 (P0DMB6; physiological direction left-to-right; experimental; PMID:10484737); Phospholipase A1 verutoxin-2a (P0DMB7; physiological direction left-to-right; experimental; PMID:10484737); Phospholipase A1 verutoxin-2b (P0DMB8; physiological direction left-to-right; experimental; PMID:10484737)

Literature: PMID:16837646, PMID:30427224, PMID:29666162
